Ptpn5 (protein tyrosine phosphatase, non-receptor type 5)
Rattus norvegicus, PhosphoSitePlus regulatory sites

Protein type: EC 3.1.3.48; Membrane protein, multi-pass; Motility/polarity/chemotaxis; PHOSPHATASE; Protein phosphatase, tyrosine (non-receptor)
UniProt: P35234

Modified sites with a known effect (1):
- S49 phosphorylation: GLQERRGsNVSLTLD | function: ubiquitination; enzymatic activity, inhibited | PMID 20427654
